MNXR177297: RXN-8724.c

Reaction: beta-D-glucose + 2,3-O-digalloyl-1,4,6-tri-O-beta-D-galloylglucose = 1-O-galloyl-beta-D-glucose + 2-O-digalloyl-1,3,4,6-tetra-O-beta-D-galloylglucose
Mass and charge balanced.
Compounds:
- beta-D-glucose (MNXM1364060; chebi:15903), C6H12O6, charge 0, SMILES OC[C@H]1O[C@@H](O)[C@H](O)[C@@H](O)[C@@H]1O
- 2,3-O-digalloyl-1,4,6-tri-O-beta-D-galloylglucose (MNXM14128; metacycM:CPD-8955), C55H40O34, charge 0, SMILES O=C(OC[C@H]1O[C@@H](OC(=O)C2=CC(O)=C(O)C(O)=C2)[C@H](OC(=O)C2=CC(O)=C(O)C(OC(=O)C3=CC(O)=C(O)C(O)=C3)=C2)[C@@H](OC(=O)C2=CC(O)=C(O)C(OC(=O)C3=CC(O)=C(O)C(O)=C3)=C2)[C@@H]1OC(=O)C1=CC(O)=C(O)C(O)=C1)C1=CC(O)=C(O)C(O)=C1
- 1-O-galloyl-beta-D-glucose (MNXM726679; chebi:15834), C13H16O10, charge 0, SMILES O=C(O[C@@H]1O[C@H](CO)[C@@H](O)[C@H](O)[C@H]1O)C1=CC(O)=C(O)C(O)=C1
- 2-O-digalloyl-1,3,4,6-tetra-O-beta-D-galloylglucose (MNXM8072; metacycM:CPD-8953), C48H36O30, charge 0, SMILES O=C(OC[C@H]1O[C@@H](OC(=O)C2=CC(O)=C(O)C(O)=C2)[C@H](OC(=O)C2=CC(O)=C(O)C(OC(=O)C3=CC(O)=C(O)C(O)=C3)=C2)[C@@H](OC(=O)C2=CC(O)=C(O)C(O)=C2)[C@@H]1OC(=O)C1=CC(O)=C(O)C(O)=C1)C1=CC(O)=C(O)C(O)=C1
EC numbers: 2.3.1.-

The same reaction in each source database:
- ModelSEED rxn25109 (RXN-8724.c): beta-Glucogallin + 2-O-digalloyl-1,3,4,6-tetra-O-beta-D-galloylglucose = beta-D-Glucose + 2,3-O-digalloyl-1,4,6-tri-O-beta-D-galloylglucose
